# AUNP-12 Drug Metabolism (SMP0129977)

Organism: Homo sapiens
Category: Metabolic

## Compounds and other labels in the diagram
Amino acids; Protein